Automatic matches of the figure's words to Homo sapiens gene names (unchecked): LAP, SMAD2, SMAD3, SMAD4, JUN

Caption: Regulation of myofibroblast formation by TGF-β1. a Schematic presentation of TGF-β1 signaling in myofibroblast formation. Upon stimulation, latent TGF-β1 is activated and active TGF-β1 is released to bind to its receptors on the cell surface to drive the Smad-dependent pathway, which directly up-regulates the transcription of fibrotic genes encoding α-SMA, collagens, and fibronectin. Binding of active TGF-β1 to its receptors also elicits a number of Smad-independent pathways, such as the PI3K-AKT signaling, which may promote myofibroblast differentiation and function. b Role of TGF-β1 in CNT-stimulated myofibroblast differentiation. CNTs induce the production and secretion of TGF-β1 by macrophages and epithelial cells, which serves as a paracrine factor to stimulate fibroblast-to-myofibroblast differentiation. CNTs also directly induce fibroblasts to produce and secrete TGF-β1, which functions as an autocrine factor for fibroblasts to differentiate into myofibroblasts. CNTs may directly promote fibroblast-to-myofibroblast differentiation by mimicking the ECM or intracellular collagen fibers to generate mechanical stress. In addition, CNTs stimulate epithelial cells to produce and secrete TGF-β1, which may induce the trans-differentiation of epithelial cells to myofibroblasts via EMT
Paper: Myofibroblasts and lung fibrosis induced by carbon nanotube exposure. Jie Dong, et al. Part Fibre Toxicol. 2016;13:60. PMC5097370, F4
Pathway figure: Regulation of myofibroblast formation by TGFB1
